Organism: Homo sapiens
Source: CORUM
Cell line: in vitro
Purification: gst pull down; electrophoretic mobility shift assay
Reference: PMID 11439184

Subunits (3):
- CLOCK (clock circadian regulator): Circadian locomoter output cycles protein kaput
- RXRA (retinoid X receptor alpha): Retinoic acid receptor RXR-alpha
- BMAL1 (basic helix-loop-helix ARNT like 1): Basic helix-loop-helix ARNT-like protein 1

Complex: BMAL1-CLOCK-RXRA complex
Formation of the BMAL1-CLOCK-RXRA complex negatively regulates CLOCK/BMAL1-mediated transcriptional activation of clock gene expression in vascular cells.
Functions: nucleus; regulation of DNA-templated transcription; regulation of circadian rhythm; cellular response to retinoic acid
Drugs: Using luciferase reporter gene experiments in NIH3T3 cells, it was shown that alitretinoin inhibits the activity of the BMAL1-CLOCK-RXRA complex (PMID: 11439184).
